Reaction: Methylcobalamin + (2R,3R,5S,6R)-6-(Methyl)-2-(S-pantetheinyl)-carbapenam-3-carboxylate + S-Adenosyl-L-methionine <=> Vitamin B12 + (2R,3R,5S,6R)-6-(Ethyl)-2-(S-pantetheinyl)-carbapenam-3-carboxylate + 5'-Deoxyadenosine + L-Methionine
KEGG reaction R13415

Equation:
Methylcobalamin + (2R,3R,5S,6R)-6-(Methyl)-2-(S-pantetheinyl)-carbapenam-3-carboxylate + S-Adenosyl-L-methionine <=> Vitamin B12 + (2R,3R,5S,6R)-6-(Ethyl)-2-(S-pantetheinyl)-carbapenam-3-carboxylate + 5'-Deoxyadenosine + L-Methionine

Compounds:
S-Adenosyl-L-methionine (C00019, C15H22N6O5S)
L-Methionine (C00073, C5H11NO2S)
5'-Deoxyadenosine (C05198, C10H13N5O3)
Vitamin B12 (C05776, C62H88CoN13O14PR)
Methylcobalamin (C06453, C63H91CoN13O14P)
(2R,3R,5S,6R)-6-(Methyl)-2-(S-pantetheinyl)-carbapenam-3-carboxylate (C22947, C19H31N3O7S)
(2R,3R,5S,6R)-6-(Ethyl)-2-(S-pantetheinyl)-carbapenam-3-carboxylate (C22948, C20H33N3O7S)

Substrate-product pairs:
(2R,3R,5S,6R)-6-(Methyl)-2-(S-pantetheinyl)-carbapenam-3-carboxylate / (2R,3R,5S,6R)-6-(Ethyl)-2-(S-pantetheinyl)-carbapenam-3-carboxylate (RC03266)

Enzymes:
2-(S-pantetheinyl)-carbapenam-3-carboxylate methyltransferase (EC 2.1.1.394)

Comment:
the second step of three-step reaction (see R13358, R13182+R13415+R13183)
